# C1c-C2b:O1a-*:C1b+C2b-C1b+C2b; C2b-C1y:*-O2x:C1c+C2b-C1y+C2b; O1a-O2x:*-C1y:C1c-C1y
KEGG reaction class RC00838 (atom-type changes at the reaction centre, the different atoms and the matched atoms)

## Substrate-product pairs
  Leukotriene A4 / Leukotriene B4

## Reactions
  Leukotriene A4 + H2O <=> Leukotriene B4 (R03057)

## Pathways
  Arachidonic acid metabolism (rn00590)
  Metabolic pathways (rn01100)

## Orthologs
  leukotriene-A4 hydrolase [EC:3.3.2.6] (K01254)
